hydrastine
Homo sapiens, Comparative Toxicogenomics Database, MeSH C013024

Hydrastine results in increased activity of protein:
- NR1I2 (PMID 25455453)
